alpha 1-Antitrypsin
Homo sapiens, Comparative Toxicogenomics Database, MeSH D000515

Alpha 1-Antitrypsin results in decreased activity of protein:
- ELANE (PMID 6566611)
